Organism: Homo sapiens
Category: Metabolite Pathway / Drug Action

## Summary
Spironolactone is a potassium-sparing diuretic. It acts by competing with aldosterone for its receptor inside the principal cells of the late distal tubule and collecting tubule. Aldosterone increases sodium reabsorption and potassium excretion by up-regulating the expression of basolateral sodium-potassium ATPases as well as luminal (apical) sodium and potassium channels. Sodium in the nephron lumen enters the principal cells through the luminal sodium channels, where it is then actively pumped out into the interstitium by sodium-potassium ATPases. This causes the interstitium to become hyperosmotic and establishes an osmotic gradient, facilitating water reabsorption through aquaporin channels. On the other hand, potassium is actively pumped from the interstitium into the principle cell. It then diffuses from inside the cell into the nephron lumen via potassium channel, driven by an electrochemical gradient established by sodium leaving the lumen. Potassium entering the nephron lumen is subsequently excreted in the urine. Spironolactone inhibits sodium and water reabsorption as well as potassium excretion by blocking the actions of aldosterone as described above.

## Reactions
1. Transport: L-Cysteine [Extracellular Space] => L-Cysteine [Cytosol]; transporter: Neutral and basic amino acid transport protein rBAT/B(0,+)-type amino acid transporter 1 (SLC3A1, SLC7A9)
2. Transport: Organic Anion [Cytosol] => Organic Anion [Extracellular Space]; transporter: Solute carrier family 22 member 6 (SLC22A6)
3. Transport: Chloride ion [Cytosol] + Potassium [Cytosol] => Chloride ion [Extracellular Space] + Potassium [Extracellular Space]; transporter: Solute carrier family 12 member 6 (SLC12A6)
4. Transport: Sodium [Extracellular Space] + 2 Chloride ion [Extracellular Space] + Potassium [Extracellular Space] => 2 Chloride ion [Cytosol] + Potassium [Cytosol] + Sodium [Cytosol]; transporter: Solute carrier family 12 member 1 (SLC12A1)
5. Transport: Sodium [Extracellular Space] + Chloride ion [Extracellular Space] => Chloride ion [Cytosol] + Sodium [Cytosol]; transporter: Solute carrier family 12 member 3 (SLC12A3)
6. Transport: Chloride ion [Cytosol] => Chloride ion [Extracellular Space]; transporter: Chloride channel protein ClC-Ka (CLCNKA)
7. Transport: Imino acids [Extracellular Space] + Sodium [Extracellular Space] + Chloride ion [Extracellular Space] => Imino acids [Cytosol] + Chloride ion [Cytosol] + Sodium [Cytosol]; transporter: Sodium- and chloride-dependent transporter XTRP3 (SLC6A20)
8. Transport: 3 Sodium [Cytosol] + 2 Potassium [Extracellular Space] => 3 Sodium [Extracellular Space] + 2 Potassium [Cytosol]; transporter: Sodium/potassium ATPase (ATP1B2, ATP1A1, ATP1B1, FXYD2, ATP1A4, ATP1A2, ATP1B3, ATP1A3)
9. Transport: Organic Cation [Cytosol] => Organic Cation [Extracellular Space]; transporter: Solute carrier family 22 member 2 (SLC22A2)
10. Transport: Sodium [Extracellular Space] => Sodium [Cytosol]; transporter: Epithelial Sodium Channel (SCNN1G, SCNN1D, SCNN1B, SCNN1A)
11. Transport: Large Neutral Amino Acids [Cytosol] => Large Neutral Amino Acids [Extracellular Space]; transporter: SLC3A2/4F2hc Large neutral amino acids transporter small subunit 1 (SLC7A5, SLC3A2), SLC3A2/4F2hc Large neutral amino acids transporter small subunit 2 (SLC7A8, SLC3A2)
12. Transport: Sodium [Extracellular Space] + L-Amino acid [Extracellular Space] => L-Amino acid [Cytosol] + Sodium [Cytosol]; transporter: Excitatory amino acid transporter 3 (SLC1A1)
13. Transport: L-Amino acid [Cytosol] + Sodium [Cytosol] => Sodium [Extracellular Space] + L-Amino acid [Extracellular Space]; transporter: Sodium-coupled neutral amino acid transporter 4 (SLC38A4)
14. Transport: L-Amino acid [Cytosol] + Sodium [Cytosol] => Sodium [Extracellular Space] + L-Amino acid [Extracellular Space]; transporter: SLC3A2/4F2hc Y+L amino acid transporter 2 (SLC3A2, SLC7A6), SLC3A2/4F2hc Y+L amino acid transporter 1 (SLC7A7, SLC3A2)
15. Transport: Hydrogen carbonate [Extracellular Space] => Hydrogen carbonate [Cytosol]
16. Transport: Hydrogen carbonate [Cytosol] => Hydrogen carbonate [Extracellular Space]
17. Transport: Urea [Cytosol] => Urea [Extracellular Space]; transporter: Urea transporter 2 (SLC14A2)
18. Transport: Urea [Extracellular Space] => Urea [Cytosol]; transporter: Urea transporter 2 (SLC14A2)

## Regulation
Inhibition (-): Active Mineralocorticoid receptor (Homo sapiens)_Aldosterone (NR3C2) [Nucleus]; Spironolactone [Nucleus]; Spironolactone inhibition of Active Mineralocorticoid receptor

## Linked pathways
Spironolactone inhibition of Active Mineralocorticoid receptor; Transcription/Translation (SMP0000019) via Epithelial Sodium Channel, Sodium/potassium ATPase, Active Mineralocorticoid receptor (Homo sapiens)_Aldosterone

## Proteins
Sodium/potassium-transporting ATPase subunit alpha-3 (ATP1A3, P13637); Solute carrier family 22 member 2 (SLC22A2, O15244); ATPase, (Na+)/K+ transporting, beta 4 polypeptide (B7ZKV8); Chloride channel protein ClC-Ka (CLCNKA, P51800); Sodium/potassium-transporting ATPase subunit gamma (FXYD2, P54710); Large neutral amino acids transporter small subunit 2 (SLC7A8, Q9UHI5); Sodium/potassium-transporting ATPase subunit beta-3 (ATP1B3, P54709); Solute carrier family 12 member 6 (SLC12A6, Q9UHW9); Sodium- and chloride-dependent transporter XTRP3 (SLC6A20, Q9NP91); Solute carrier family 22 member 6 (SLC22A6, Q4U2R8); 4F2 cell-surface antigen heavy chain (SLC3A2, P08195); Y+L amino acid transporter 1 (SLC7A7, Q9UM01); Y+L amino acid transporter 2 (SLC7A6, Q92536); Sodium/potassium-transporting ATPase subunit beta-1 (ATP1B1, P05026); Amiloride-sensitive sodium channel subunit delta (SCNN1D, P51172); Solute carrier family 12 member 3 (SLC12A3, P55017); Amiloride-sensitive sodium channel subunit beta (SCNN1B, P51168); Sodium/potassium-transporting ATPase subunit beta-2 (ATP1B2, P14415); Excitatory amino acid transporter 3 (SLC1A1, P43005); Sodium/potassium-transporting ATPase subunit alpha-4 (ATP1A4, Q13733); Urea transporter 2 (SLC14A2, Q15849); Sodium/potassium-transporting ATPase subunit alpha-1 (ATP1A1, P05023); Sodium-coupled neutral amino acid transporter 4 (SLC38A4, Q969I6); Amiloride-sensitive sodium channel subunit alpha (SCNN1A, P37088); B(0,+)-type amino acid transporter 1 (SLC7A9, P82251); Neutral and basic amino acid transport protein rBAT (SLC3A1, Q07837); Large neutral amino acids transporter small subunit 1 (SLC7A5, Q01650); Mineralocorticoid receptor (NR3C2, P08235); Amiloride-sensitive sodium channel subunit gamma (SCNN1G, P51170); Sodium/potassium-transporting ATPase subunit alpha-2 (ATP1A2, P50993); Solute carrier family 12 member 1 (SLC12A1, Q13621)

## Metabolites
Aldosterone; Chloride ion; Hydrogen carbonate; Imino acids; L-Amino acid; L-Cysteine; Large Neutral Amino Acids; Organic Anion; Organic Cation; Potassium; Sodium; Spironolactone; Urea

## References
PMID 10653443, PMID 1092541, PMID 3037703, PMID 11518808, PMID 15815621, PMID 8812482, PMID 12112667, PMID 8528245, PMID 2430951, PMID 7536695

Pathway: Spironolactone Action Pathway (SMP0000134, PW000343)